Pathway figure: Nicotine’s effect on immunity via the A4 nAChR signaling pathway in T cells
Paper: The α4 Nicotinic Receptor Promotes CD4+ T-Cell Proliferation and a Helper T-Cell Immune Response. Jacob C. Nordman, et al. Mol Pharmacol. 2014 Jan;85(1):50-61. PMC3868899, Fig. 8
Text mining of the figure suggests these Homo sapiens genes: CD4, GPRIN1, CDC42

Caption: Nicotine’s effect on immunity via the α4 nAChR signaling pathway in T cells. Activation of α4 nAChRs by nicotine (or ACh) engages Gprin1, leading to an inhibition of Gαo and CDC42 (CDC42-GDP) in T cells. CDC42 regulates cytokine synthesis and release via the activation of the transcription factor NF-κB () and the actin depolymerizing protein cofilin (), respectively. This nAChR pathway may serve to regulate T-cell proliferation and TH2 cytokine release.
